Organism: Syntrophus aciditrophicus (strain SB)

Sub-pathway: 5-amino-1-(5-phospho-D-ribosyl)imidazole from N(2)-formyl-N(1)-(5-phospho-D-ribosyl)glycinamide
Step 2 of 2: Phosphoribosylformylglycinamidine cyclo-ligase, gene purM (SYNAS_16200), UniProt Q2LTT5, EC 6.3.3.1
  2-formamido-N(1)-(5-O-phospho-beta-D-ribosyl)acetamidine + ATP = 5-amino-1-(5-phospho-beta-D-ribosyl)imidazole + ADP + phosphate + H(+) [RHEA:23032]
  Location: Cytoplasm
  Evidence for the pathway: by sequence model

Pathway: IMP biosynthesis via de novo pathway (purine metabolism) in Syntrophus aciditrophicus (strain SB).
